C1y-C4a:C1y-*:C1y+O1a-C1c+O4a; O2x-O1a:C1z-*:C1y-C1c
KEGG reaction class RC00439 (atom-type changes at the reaction centre, the different atoms and the matched atoms)

[Substrate-product pairs]
- D-Fructose 6-phosphate / D-Glyceraldehyde 3-phosphate
- D-Glyceraldehyde 3-phosphate / beta-D-Fructose 6-phosphate
- 6-Deoxy-6-sulfo-D-fructose / (2S)-3-Sulfolactaldehyde
- 6-Deoxy-6-sulfo-D-fructose 1-phosphate / (2S)-3-Sulfolactaldehyde
- D-Glyceraldehyde / D-Fructose 1-phosphate
- D-Glyceraldehyde 3-phosphate / D-Fructose 1,6-bisphosphate
- D-Glyceraldehyde 3-phosphate / beta-D-Fructose 1,6-bisphosphate
- D-Glyceraldehyde 3-phosphate / D-Tagatose 1,6-bisphosphate

[Reactions]
- Sedoheptulose 7-phosphate + D-Glyceraldehyde 3-phosphate <=> D-Erythrose 4-phosphate + D-Fructose 6-phosphate (R08575)
- 6-Deoxy-6-sulfo-D-fructose + D-Glyceraldehyde 3-phosphate <=> (2S)-3-Sulfolactaldehyde + beta-D-Fructose 6-phosphate (R12731)
- 6-Deoxy-6-sulfo-D-fructose 1-phosphate <=> Glycerone phosphate + (2S)-3-Sulfolactaldehyde (R10760)
- Sedoheptulose 7-phosphate + D-Glyceraldehyde 3-phosphate <=> D-Erythrose 4-phosphate + beta-D-Fructose 6-phosphate (R01827)
- Methylglyoxal + D-Fructose 1-phosphate <=> D-Glyceraldehyde + 6-Deoxy-5-ketofructose 1-phosphate (R10050)
- Methylglyoxal + D-Fructose 1,6-bisphosphate <=> D-Glyceraldehyde 3-phosphate + 6-Deoxy-5-ketofructose 1-phosphate (R10049)
- D-Fructose 1,6-bisphosphate <=> Glycerone phosphate + D-Glyceraldehyde 3-phosphate (R01068)
- D-Fructose 1-phosphate <=> Glycerone phosphate + D-Glyceraldehyde (R02568)
- beta-D-Fructose 1,6-bisphosphate <=> Glycerone phosphate + D-Glyceraldehyde 3-phosphate (R01070)
- D-Tagatose 1,6-bisphosphate <=> Glycerone phosphate + D-Glyceraldehyde 3-phosphate (R01069)

[Pathways]
- Glycolysis / Gluconeogenesis (rn00010)
- Pentose phosphate pathway (rn00030)
- Fructose and mannose metabolism (rn00051)
- Galactose metabolism (rn00052)
- Methane metabolism (rn00680)
- Carbon fixation by Calvin cycle (rn00710)
- Metabolic pathways (rn01100)
- Biosynthesis of secondary metabolites (rn01110)
- Microbial metabolism in diverse environments (rn01120)
- Carbon metabolism (rn01200)
- Biosynthesis of amino acids (rn01230)

[Orthologs]
- transaldolase [EC:2.2.1.2] (K00616)
- fructose 1,6-bisphosphate aldolase/phosphatase [EC:4.1.2.13 3.1.3.11] (K01622)
- fructose-bisphosphate aldolase, class I [EC:4.1.2.13] (K01623)
- fructose-bisphosphate aldolase, class II [EC:4.1.2.13] (K01624)
- tagatose 1,6-diphosphate aldolase [EC:4.1.2.40] (K01635)
- sulfofructosephosphate aldolase [EC:4.1.2.57] (K01671)
- tagatose 1,6-diphosphate aldolase GatY/KbaY [EC:4.1.2.40] (K08302)
- fructose-bisphosphate aldolase, class I [EC:4.1.2.13] (K11645)
- transaldolase / glucose-6-phosphate isomerase [EC:2.2.1.2 5.3.1.9] (K13810)
- fructose-bisphosphate aldolase / 6-deoxy-5-ketofructose 1-phosphate synthase [EC:4.1.2.13 2.2.1.11] (K16305)
- fructose-bisphosphate aldolase / 2-amino-3,7-dideoxy-D-threo-hept-6-ulosonate synthase [EC:4.1.2.13 2.2.1.10] (K16306)
- D-tagatose-1,6-bisphosphate aldolase subunit GatZ/KbaZ (K16371)
